OR4Q3: pathway-derived functional interactions
Reactome functional interaction network. Organism: Homo sapiens.

OR4Q3 is functionally linked, without direction, to [same complex, shared input] GNAL, GNB1, GNG13.